Salmeterol Xinafoate
Rattus norvegicus, Comparative Toxicogenomics Database, MeSH D000068299

Interactions in context:
- CGP 20712A inhibits the reaction [[Salmeterol Xinafoate binds to and results in increased activity of ADRB2 protein] which results in decreased susceptibility to Phenylephrine] (PMID 16474418)
- Pertussis Toxin promotes the reaction [[Salmeterol Xinafoate binds to and results in increased activity of ADRB2 protein] which results in decreased susceptibility to Phenylephrine] (PMID 16474418)
- Salmeterol Xinafoate binds to and results in increased activity of ADRB2 protein (PMID 16474418)
- [Salmeterol Xinafoate binds to and results in increased activity of ADRB2 protein] which results in decreased susceptibility to Phenylephrine (PMID 16474418)
